MAVS: A Two-Sided CARD Mediating Antiviral Innate Immune Signaling and Regulating Immune Homeostasis
MAVS: A Two-Sided CARD Mediating Antiviral Innate Immune Signaling and Regulating Immune Homeostasis. Yunqiang Chen, et al. Front Microbiol. 2021;12:744348. PMC8458965, F2

Brief conception of ubiquitination and phosphorylation in MAVS regulation. MAVS contains three key motifs and locates on the outer membrane of mitochondria. Ubiquitination and phosphorylation are the most common types of post-translational modifications (PTMs) which regulate MAVS in the innate immune signaling pathway.

Candidate Homo sapiens genes, from OCR of the figure and alias matching: PCBP2, PCBP1, NLRX1, TBK1, RNF125, RNF5, PPM1A, PPM1G, NLK, MAVS, RNF34, OTUD1, TRIM21, TRIM25, TRIM31, FAF1, OGT
